Text mining of the figure suggests these Homo sapiens genes: RAD18, PCNA, SRS2

Caption: SUMO as a regulator of PCNA ubiquitylation and repair pathway choice. (1) SUMOylation on K164 by Siz1 or K127 by Siz2 mediates interaction with Rad18 through Rad18 SIM, thus switching to the ubiquitin modification upon DNA damage. (2) SUMOylation of PCNA also serves to recruit Srs2, leading to inhibition of Polδ/η limiting D-loop extension and crossovers. (3) SUMOylation of PCNA also facilitates its interaction with Elg1 alternative clamp loader, to unload PCNA from DNA upon completion of DNA synthesis. (4) K63 linked poly-ubiquitylation on K164 is mediated by Mms2-Ubc13/Rad5 and requires the prior mono-ubiquitylation by Rad6/Rad18. It results in template switching through either fork regression or SCJs. (5) Ubiquitylation of K164 of PCNA is mediated by Rad6/Rad18 and leads to translesion synthesis by recruiting TLS polymerases to the damage site.
Paper: Genome maintenance in Saccharomyces cerevisiae: the role of SUMO and SUMO-targeted ubiquitin ligases. Deena Jalal, et al. Nucleic Acids Res. 2017 Mar 17;45(5):2242-2261. PMC5389695, F3
Pathway figure: SUMO as a regulator of PCNA ubiquitylation and repair pathway choice
